Curated chemical-gene interactions, Comparative Toxicogenomics Database
Organism: Homo sapiens

Effects on cell and tissue processes:
- [Ribavirin affects carbohydrate metabolic process] which results in increased abundance of the compound, in Lung, Cell Line, Tumor (PMID 36529159)

Compound: sweroside (MeSH C049412)
